(R)-mevalonate biosynthesis in Mesocricetus auratus (Golden hamster)

Class: Metabolic intermediate biosynthesis

Sub-pathway: (R)-mevalonate from acetyl-CoA
Step 3 of 3: 3-hydroxy-3-methylglutaryl-coenzyme A reductase, gene HMGCR, UniProt P09610, EC 1.1.1.34
  (3S)-3-hydroxy-3-methylglutaryl-CoA + 2 NADPH + 2 H(+) => (R)-mevalonate + 2 NADP(+) + CoA [RHEA:15989] PMID:8288583, PMID:8473286
  Regulation: Regulated by a negative feedback mechanism through sterols and non-sterol metabolites derived from mevalonate (By similarity). Phosphorylation at Ser-871 down-regulates the catalytic activity (By similarity).
  Location: Endoplasmic reticulum membrane; Multi-pass membrane protein. Peroxisome membrane; Multi-pass membrane protein
